Pathway: L-methionine biosynthesis via de novo pathway
Organism: Salmonella paratyphi C (strain RKS4594)

Class: Amino-acid biosynthesis

Sub-pathway: O-succinyl-L-homoserine from L-homoserine
Step 1 of 1: Homoserine O-succinyltransferase, gene metAS (SPC_4242), UniProt C0Q486, EC 2.3.1.46
  L-homoserine + succinyl-CoA = O-succinyl-L-homoserine + CoA [RHEA:22008]
  Location: Cytoplasm
  Function: Transfers a succinyl group from succinyl-CoA to L-homoserine, forming succinyl-L-homoserine.
  Evidence for the pathway: by sequence model
